COPB2 mutation
KEGG variant 9276v1, Homo sapiens
Type: Loss of function
Gene: COPB2  coatomer subunit beta' isoform 1

Variations:
  mutations; OmimVar: 606990

Networks:
  Lysosome biogenesis (nt06550)

Diseases:
  Primary microcephaly (H00269)
  Childhood- or juvenile-onset osteoporosis with developmental delay (H03036)

References:
  DiStasio A et al. Copb2 is essential for embryogenesis and hypomorphic mutations cause human microcephaly. Hum Mol Genet 26:4836-4848 (2017) doi:10.1093/hmg/ddx362
  Marom R et al. COPB2 loss of function causes a coatopathy with osteoporosis and developmental delay. Am J Hum Genet 108:1710-1724 (2021) doi:10.1016/j.ajhg.2021.08.002
